OPC4-3-ketoacyl-CoA (cpd22987) in ModelSEED biochemistry

formula C35H50N7O19P3S, charge -4, mass 1001.0; SMILES CC/C=C\C[C@@H]1C(=O)CC[C@@H]1CC(=O)CC(=O)SCCNC(=O)CCNC(=O)[C@H](O)C(C)(C)COP(=O)([O-])OP(=O)([O-])OC[C@H]1O[C@@H](n2cnc3c(N)ncnc32)[C@H](O)[C@@H]1OP(=O)([O-])[O-]; InChIKey QGJLCXXJEFRWHP-JQUKJZMASA-J

Synonyms: 3-oxo-2-(cis-2'-pentenyl)-cyclopentane-1-(3-oxobutanoyl)-CoA

MetaCyc CPD-11528

Formed in:
- NAD + OPC4-3-hydroxyacyl-CoA <=> NADH + H+ + OPC4-3-ketoacyl-CoA (rxn21066, EC 1.1.1.35)
- OPC4-3-ketoacyl-CoA [inside] <=> OPC4-3-ketoacyl-CoA [outside] (rxn32890)
Consumed in:
- CoA + OPC4-3-ketoacyl-CoA <=> Acetyl-CoA + jasmonoyl-CoA (rxn21064, EC 2.3.1.16)